Relations of Homo sapiens SLC25A27 in Comparative Toxicogenomics Database, through Pathway Commons
Gene-to-gene relations here were derived automatically, often by joining two papers through a shared chemical. They need not mean that one gene acts on the other.

SLC25A27 has its expression controlled by NOG [PMID 27188386]; UCP2 [PMID 19763737].
SLC25A27 is affected by 17beta-estradiol [PMID 22574217, 31614463, 35192832]; 4-hydroxynon-2-enal [PMID 20385226]; 5-fluorouracil [PMID 34151400]; Lactic Acid [PMID 30851411]; N(alpha)-methyl-L-tryptophan [PMID 31054353]; N-methyl-4-phenylpyridinium [PMID 15948157, 19763737, 20385226]; bis(2-ethylhexyl) phthalate [PMID 31163220]; bisphenol A [PMID 31715268, 35192832]; calcitriol [PMID 16002434]; cycloheximide [PMID 20385226]; cyclosporin A [PMID 20106945, 27989131]; dorsomorphin [PMID 27188386]; lead(0) [PMID 28903495]; nickel atom [PMID 24768652, 25583101]; paracetamol [PMID 21420995, 33387578]; phenylmercury acetate [PMID 27188386]; sodium arsenite [PMID 34032870]; sunitinib [PMID 31533062]; trichostatin A [PMID 15901671, 24935251]; tunicamycin [PMID 22378314]; urethane [PMID 28818685]; valproic acid [PMID 15901671, 21427059, 24935251, 25979313, 26272509, 27188386 and 1 more].